One subsystem of Published model iAN840m, a genome-scale metabolic model of an organism that the file does not name: 19 reactions and 16 genes.
The model file names no subsystems; reactions are grouped by the subsystem or pathway that their identifiers have in BiGG, VMH, KEGG or MetaCyc, so a group may be only a fragment of its pathway.

reaction | equation | compartment | EC | gene rule | PMID
ADP D glycero D manno heptose epimerase | ADP D glycero D manno heptose => ADP L glycero D manno heptose | cytosol | 5.1.3.20 | rfaD | -
Endotoxin Synthesis (myristoyl transferase) | KDO 2 lipid IV A with laurate + Myristoyl ACP n C140ACP => acyl carrier protein + KDO 2 lipid A | cytosol | 2.3.1.243 | msbB | -
UDP N acetylglucosamine acyltransferase | R 3 Hydroxytetradecanoyl acyl carrier protein + UDP N acetyl D glucosamine <=> acyl carrier protein + UDP 3 O 3 hydroxytetradecanoyl N acetylglucosamine | cytosol | 2.3.1.129 | lpxA | -
UDP 3 O acetylglucosamine deacetylase | H2O_H2O + UDP 3 O 3 hydroxytetradecanoyl N acetylglucosamine => Acetate_C2H3O2 + UDP 3 O 3 hydroxytetradecanoyl D glucosamine | cytosol | 3.5.1.108 | lpxC | -
UDP 3 O (3 hydroxymyristoyl)glucosamine acyltransferase | R 3 Hydroxytetradecanoyl acyl carrier protein + UDP 3 O 3 hydroxytetradecanoyl D glucosamine => acyl carrier protein + H_H + UDP 2 3 bis 3 hydroxytetradecanoyl glucosamine | cytosol | 2.3.1.191 | lpxD | -
D glycero D manno hepose 1 phosphate adenyltransferase | ATP_C10H12N5O13P3 + D Glycero D manno heptose 1 phosphate + H_H => ADP D glycero D manno heptose + Diphosphate_HO7P2 | cytosol | 2.7.7.70 | rfaE | -
Lipid A disaccaride synthase | 2 3 Bis 3 hydroxytetradecanoyl beta D glucosaminyl 1 phosphate + UDP 2 3 bis 3 hydroxytetradecanoyl glucosamine => H_H + Lipid A Disaccharide + UDP_C9H11N2O12P2 | cytosol | 2.4.1.182 | lpxB | -
Tetraacyldisaccharide_4'kinase | ATP_C10H12N5O13P3 + Lipid A Disaccharide => ADP_C10H12N5O10P2 + H_H + 2 3 2 3 Tetrakis beta hydroxymyristoyl D glucosaminyl 1 6 beta D glucosamine 1 4 bisphosphate | cytosol | 2.7.1.130 | lpxK | -
3 deoxy D manno octulosonic acid transferase | CMP 3 deoxy D manno octulosonate + 2 3 2 3 Tetrakis beta hydroxymyristoyl D glucosaminyl 1 6 beta D glucosamine 1 4 bisphosphate => CMP_C9H12N3O8P + H_H + KDO lipid IV A | cytosol | 2.4.99.12 | kdtA | -
3 deoxy D manno octulosonic acid transferase | CMP 3 deoxy D manno octulosonate + KDO lipid IV A => CMP_C9H12N3O8P + H_H + KDO 2 lipid IV A | cytosol | 2.4.99.13 | kdtA | -
Endotoxin Synthesis (palmitoleoyl ACP) | cis hexadec 9 enoyl acyl carrier protein n C161 + KDO 2 lipid IV A => acyl carrier protein + KDO 2 lipid IV A with palmitoleoyl | cytosol | - | msbB | -
Endotoxin Synthesis (myristoyl transferase) | KDO 2 lipid IV A with palmitoleoyl + Myristoyl ACP n C140ACP => acyl carrier protein + cold adapted KDO 2 lipid A | cytosol | - | msbB | -
UDP sugar hydrolase | H2O_H2O + UDP 2 3 bis 3 hydroxytetradecanoyl glucosamine => 2 H_H + 2 3 Bis 3 hydroxytetradecanoyl beta D glucosaminyl 1 phosphate + UMP_C9H11N2O9P | cytosol | 3.6.1.54 | YP0850 | -
3 deoxy D manno octulosonic acid 8 phosphate | D Arabinose 5 phosphate + H2O_H2O + Phosphoenolpyruvate_C3H2O6P => 3 Deoxy D manno octulosonate 8 phosphate + Phosphate_HO4P | cytosol | 2.5.1.55 | kdsA | -
3 deoxy manno octulosonate 8 phosphatase | H2O_H2O + 3 Deoxy D manno octulosonate 8 phosphate => 3 Deoxy D manno 2 octulosonate + Phosphate_HO4P | cytosol | 3.1.3.45 | YP3833 | -
3 deoxy manno octulosonate cytidylyltransferase | CTP_C9H12N3O14P3 + 3 Deoxy D manno 2 octulosonate => CMP 3 deoxy D manno octulosonate + Diphosphate_HO7P2 | cytosol | 2.7.7.38 | kdsB | -
sedoheptulose 7 phosphate isomerase | Sedoheptulose 7 phosphate => D Glycero D manno heptose 7 phosphate | cytosol | 5.3.1.28 | YP0689 or YP3804 | -
D glycero D manno heptose 7 phosphate kinase | ATP_C10H12N5O13P3 + D Glycero D manno heptose 7 phosphate => ADP_C10H12N5O10P2 + D Glycero D manno heptose 1 7 bisphosphate + H_H | cytosol | - | rfaE | -
D glycero D manno heptose 1,7 bisphosphate phosphatase | D Glycero D manno heptose 1 7 bisphosphate + H2O_H2O => D Glycero D manno heptose 1 phosphate + Phosphate_HO4P | cytosol | - | hisB2 | -

Subsystem: Lipopolysaccharide Biosynthesis / Recycling